# ZFPM2 (zinc finger protein, FOG family member 2)

Organism: Homo sapiens
Source: CollecTRI2
Regulator class: DNA-binding transcription factor
Content: signed links from curated resources and from text mining of abstracts (ExTRI2); counts in brackets are statements of an increase or a decrease

Activated targets (8):
- NFE2 (nuclear factor, erythroid 2): ExTRI2; PMID 10438528
- PIK3CA (phosphatidylinositol-4,5-bisphosphate 3-kinase catalytic subunit alpha): ExTRI2; PMID 24762440
- PLOD2 (procollagen-lysine,2-oxoglutarate 5-dioxygenase 2): ExTRI2; PMID 30093726
- PLOD3 (procollagen-lysine,2-oxoglutarate 5-dioxygenase 3): ExTRI2; PMID 30093726
- SMOC1 (SPARC related modular calcium binding 1): ExTRI2; PMID 19842175
- SOX9 (SRY-box transcription factor 9): ExTRI2, GEREDB (4 up, 0 down); PMID 17848526, 17540364
- SRY (sex determining region Y): ExTRI2 (5 up, 1 down); PMID 12223418, 23987514, 17096405, 18445271, 17540364
- TNNT1 (troponin T1, slow skeletal type): ExTRI2 (2 up, 0 down); PMID 19578715

Repressed targets (18):
- TBX5 (T-box transcription factor 5): ExTRI2; PMID 38189150
- PPARA (peroxisome proliferator activated receptor alpha): ExTRI2; PMID 27207553
- PAQR5 (progestin and adipoQ receptor family member 5): ExTRI2; PMID 17310981
- ATP2A2 (ATPase sarcoplasmic/endoplasmic reticulum Ca2+ transporting 2): ExTRI2, GEREDB (0 up, 6 down); PMID 18658259, 38189150
- QRSL1 (glutaminyl-tRNA amidotransferase subunit QRSL1): ExTRI2; PMID 12239108, 19853750, 20206639
- AMH (anti-Mullerian hormone): ExTRI2 (0 up, 4 down); PMID 12606418, 15383177, 15625693
- MAPK1 (mitogen-activated protein kinase 1): ExTRI2; PMID 23788640
- NPPA (natriuretic peptide A): ExTRI2, NTNU Curated (0 up, 3 down); PMID 11382775
- ESR1 (estrogen receptor 1): ExTRI2 (1 up, 1 down); PMID 17310981
- GATA4 (GATA binding protein 4): ExTRI2 (1 up, 4 down); PMID 15507435, 25196150, 28372585, 10999851, 17274974
- CDKN1A (cyclin dependent kinase inhibitor 1A): ExTRI2 (1 up, 2 down); PMID 25196150
- FOXA1 (forkhead box A1): ExTRI2; PMID 17310981
- DKK1 (dickkopf Wnt signaling pathway inhibitor 1): ExTRI2; PMID 18927154
- NPPB (natriuretic peptide B): ExTRI2; PMID 23226341
- GATA1 (GATA binding protein 1): ExTRI2; PMID 15705784
- LHX9 (LIM homeobox 9): ExTRI2, NTNU Curated (0 up, 3 down); PMID 18577233
- AKT1 (AKT serine/threonine kinase 1): ExTRI2 (2 up, 3 down); PMID 23788640, 26314828
- CEBPZ (CCAAT enhancer binding protein zeta): ExTRI2; PMID 15705784

Targets with no sign in the literature, given a positive sign by the database's default rules (7):
- KCND2 (potassium voltage-gated channel subfamily D member 2): GEREDB; PMID 14613857
- DMRT1 (doublesex and mab-3 related transcription factor 1): ExTRI2; PMID 14673170
- DLD (dihydrolipoamide dehydrogenase): NTNU Curated; PMID 9683671
- VEGFA (vascular endothelial growth factor A): ExTRI2; PMID 30715214, 27825105
- BCL11B (BCL11 transcription factor B): ExTRI2; PMID 27321927
- SERPINE1 (serpin family E member 1): ExTRI2; PMID 30715214
- RB1 (RB transcriptional corepressor 1): ExTRI2; PMID 29262331
